Transport, Lysosomal in Cricetulus griseus
Subsystem of iCHOv1_DG44, a genome-scale metabolic model of Cricetulus griseus. It holds 66 reactions and 1 gene.
The model file names no subsystems; reactions are grouped by the subsystem or pathway that their identifiers have in BiGG, VMH, KEGG or MetaCyc, so a group may be only a fragment of its pathway.

reaction | equation | compartment | EC | gene rule | PMID
IDOURtly: Iduronate transport into lysososme | H+ [cytosol] + L-Iduronate [cytosol] ⇌ H+ [lysosome] + L-Iduronate [lysosome] | several | - | Slc17a5 | -
GLCURtly: Glucuronate transport into lysososme | D-Glucuronate [cytosol] + H+ [cytosol] ⇌ D-Glucuronate [lysosome] + H+ [lysosome] | several | - | Slc17a5 | -
r1368: Vesicular transport | Dihomo-gamma-linolenic acid (n-6) [cytosol] → Dihomo-gamma-linolenic acid (n-6) [lysosome] | several | - | - | -
r1367: Vesicular transport | Dihomo-gamma-linolenic acid (n-6) [lysosome] → Dihomo-gamma-linolenic acid (n-6) [endoplasmic reticulum] | several | - | - | -
5DHFtl: 5-glutamyl-DHF transport, lysosomal | Pentaglutamyl folate (DHF) [cytosol] → Pentaglutamyl folate (DHF) [lysosome] | several | - | - | -
10FTHF5GLUtl: 5-glutamyl-10FTHF transport, lysosomal | 10-formyltetrahydrofolate-[Glu](5) [cytosol] → 10-formyltetrahydrofolate-[Glu](5) [lysosome] | several | - | - | -
10FTHF6GLUtl: 6-glutamyl-10FTHF transport, lysosomal | 10-formyltetrahydrofolate-[Glu](6) [cytosol] → 10-formyltetrahydrofolate-[Glu](6) [lysosome] | several | - | - | -
10FTHF7GLUtl: 7-glutamyl-10FTHF transport, lysosomal | 10-formyltetrahydrofolate-[Glu](7) [cytosol] → 10-formyltetrahydrofolate-[Glu](7) [lysosome] | several | - | - | -
10FTHFtl: 10-Formyltetrahydrofolate lysosomal transport via diffusion | 10-Formyltetrahydrofolate [cytosol] ⇌ 10-Formyltetrahydrofolate [lysosome] | several | - | - | -
5THFtl: 5-glutamyl-THF transport, lysosomal | Pentaglutamyl folate (THF) [cytosol] → Pentaglutamyl folate (THF) [lysosome] | several | - | - | -
6DHFtl: 6-glutamyl-DHF transport, lysosomal | Haxglutamyl folate (DHF) [cytosol] → Haxglutamyl folate (DHF) [lysosome] | several | - | - | -
6THFtl: 6-glutamyl-THF transport, lysosomal | Hexaglutamyl folate (THF) [cytosol] → Hexaglutamyl folate (THF) [lysosome] | several | - | - | -
7DHFtl: 7-glutamyl-DHF transport, lysosomal | Heptaglutamyl folate (DHF) [cytosol] → Heptaglutamyl folate (DHF) [lysosome] | several | - | - | -
7THFtl: 7-glutamyl-THF transport, lysosomal | Heptaglutamyl folate (THF) [cytosol] → Heptaglutamyl folate (THF) [lysosome] | several | - | - | -
CHOLPtl: Choline phosphate intracellular transport | Choline phosphate [cytosol] ⇌ Choline phosphate [lysosome] | several | - | - | -
DHFtl: Dihydrofolate reversible lysosomal transport | 7,8-Dihydrofolate [cytosol] ⇌ 7,8-Dihydrofolate [lysosome] | several | - | - | -
DIGALSIDEtl_cho: Digalside hs intracellular transport | Digalactosylceramide [cytosol] ⇌ Digalactosylceramide [lysosome] | several | - | - | -
ACGAGBSIDEtl_cho: Acgagbside hs intracellular transport | Alpha GalNAc globoside [cytosol] ⇌ Alpha GalNAc globoside [lysosome] | several | - | - | -
CSPG_Atly: Chondroitin sulfate A transport, extracellular to lysosome | Chondroitin sulfate A (GalNAc4S-GlcA) proteoglycan [extracellular space] → Chondroitin sulfate A (GalNAc4S-GlcA) proteoglycan [lysosome] | several | - | - | -
CSPG_Btly: Chondroitin sulfate B transport, extracellular to lysosome | Chondroitin sulfate B / dermatan sulfate (IdoA2S-GalNAc4S) proteoglycan [extracellular space] → Chondroitin sulfate B / dermatan sulfate (IdoA2S-GalNAc4S) proteoglycan [lysosome] | several | - | - | -
CSPG_Ctly: Chondroitin sulfate C transport, extracellular to lysosome | Chondroitin sulfate C (GalNAc6S-GlcA) proteoglycan [extracellular space] → Chondroitin sulfate C (GalNAc6S-GlcA) proteoglycan [lysosome] | several | - | - | -
CSPG_Dtly: Chondroitin sulfate D transport, extracellular to lysosome | Chondroitin sulfate D (GlcNAc6S-GlcA2S) proteoglycan [extracellular space] → Chondroitin sulfate D (GlcNAc6S-GlcA2S) proteoglycan [lysosome] | several | - | - | -
CSPG_Etly: Chondroitin sulfate E transport, extracellular to lysosome | Chondroitin sulfate E (GalNAc4,6diS-GlcA) proteoglycan [extracellular space] → Chondroitin sulfate E (GalNAc4,6diS-GlcA) proteoglycan [lysosome] | several | - | - | -
ACGALtly: N-acetyl-galactosamine lysosomal efflux | N-Acetyl-D-galactosamine [lysosome] → N-Acetyl-D-galactosamine [cytosol] | several | - | - | -
ACGAMtly: N-acetyl-glucosamine lysosomal efflux | N-Acetyl-D-glucosamine [lysosome] ⇌ N-Acetyl-D-glucosamine [cytosol] | several | - | - | -
GALGLUSIDEtl_cho: Galgluside hs intracellular transport | Galactosyl glucosyl ceramide [cytosol] ⇌ Galactosyl glucosyl ceramide [lysosome] | several | - | - | -
HSPGtly: Heparan sulfate transport, extracellular to lysosome | Heparan sulfate proteoglycan [extracellular space] → Heparan sulfate proteoglycan [lysosome] | several | - | - | -
GALSIDEtl_cho: Galactocerebroside intracellular transport | D-galactosyl-N-acylsphingosine [cytosol] ⇌ D-galactosyl-N-acylsphingosine [lysosome] | several | - | - | -
GALtly: Galactose efflux from lysosome | D-Galactose [lysosome] → D-Galactose [cytosol] | several | - | - | -
GBSIDEtl_cho: Globoside intracellular transport | Globoside [cytosol] ⇌ Globoside [lysosome] | several | - | - | -
GLCtly: Glucose efflux from lysosome | D-Glucose [lysosome] → D-Glucose [cytosol] | several | - | - | -
GLUt7l: Glutamate transport, lysosomal | L-Glutamate [lysosome] → L-Glutamate [cytosol] | several | - | - | -
KSII_CORE2tly: Keratan sulfate II (core 2) transport, extracellular to lysosome | Keratan sulfate II (core 2-linked) [extracellular space] → Keratan sulfate II (core 2-linked) [lysosome] | several | - | - | -
KSII_CORE4tly: Keratan sulfate II (core 4) transport, extracellular to lysosome | Keratan sulfate II (core 4-linked) [extracellular space] → Keratan sulfate II (core 4-linked) [lysosome] | several | - | - | -
KSItly: Keratan sulfate I transport, extracellular to lysosome | Keratan sulfate I [extracellular space] → Keratan sulfate I [lysosome] | several | - | - | -
H2O2tly: Hydrogen peroxide lysosomal transport via diffusion | Hydrogen peroxide [cytosol] ⇌ Hydrogen peroxide [lysosome] | several | - | - | -
H2Otly: H2O transport, lysosomal | H2O [cytosol] ⇌ H2O [lysosome] | several | - | - | -
HAtly: Hyaluronan transport, extracellular to lysosome | Hyaluronan [extracellular space] → Hyaluronan [lysosome] | several | 3.2.1.35 | - | -
MANtly: Mannose efflux from lysosome | D-Mannose [lysosome] → D-Mannose [cytosol] | several | - | - | -
MEOHtly: Methanol transporter, lysosome | Methanol [cytosol] ⇌ Methanol [lysosome] | several | - | - | -
N2M2NMASNtly: N2m2nmasn transport, extracellular to lysosome | N-Acetyl-beta-D-glucosaminyl-1,2-alpha-D-mannosyl-1,3-(N-acetyl-beta-D-glucosaminyl-1,2-alpha-D-mannosyl-1,6)-(N-acetyl-beta-D-glucosaminyl-1,4)-beta-D-mannosyl-1,4-N-acetyl-beta-D-glucosaminyl-R [extracellular space] → N-Acetyl-beta-D-glucosaminyl-1,2-alpha-D-mannosyl-1,3-(N-acetyl-beta-D-glucosaminyl-1,2-alpha-D-mannosyl-1,6)-(N-acetyl-beta-D-glucosaminyl-1,4)-beta-D-mannosyl-1,4-N-acetyl-beta-D-glucosaminyl-R [lysosome] | several | - | - | -
FALDtly: Formaldehyde transport via diffusion (lysosomall) | Formaldehyde [lysosome] ⇌ Formaldehyde [cytosol] | several | - | - | -
r0932: Transport reaction | Arachidonic acid [lysosome] ⇌ Arachidonic acid [cytosol] | several | - | - | -
r0984: Solute carrier family 27 (fatty acid transporter), member 5 TCDB:4.C.1.1.5 TCDB:4.C.1.1.8 | Stearidonic acid C18:4, n-3 [lysosome] ⇌ Stearidonic acid C18:4, n-3 [cytosol] | several | - | - | -
r0986: Vesicular transport | Linoleic acid (all cis C18:2) n-6 [lysosome] → Linoleic acid (all cis C18:2) n-6 [endoplasmic reticulum] | several | - | - | -
r0987: Vesicular transport | Linoleic acid (all cis C18:2) n-6 [lysosome] ⇌ Linoleic acid (all cis C18:2) n-6 [cytosol] | several | - | - | -
r1052: Vesicular transport | Chsterol c [lysosome] ⇌ Chsterol c [cytosol] | several | - | - | -
FUCtly: L-fucose efflux from lysosome | L-Fucose [lysosome] → L-Fucose [cytosol] | several | - | - | -
r1299: Vesicular transport | Gamma-linolenic acid [cytosol] → Gamma-linolenic acid [lysosome] | several | - | - | -
r1298: Vesicular transport | Gamma-linolenic acid [lysosome] → Gamma-linolenic acid [endoplasmic reticulum] | several | - | - | -
r1301: Vesicular transport | Octadecenoate (n-C18:1) [lysosome] → Octadecenoate (n-C18:1) [endoplasmic reticulum] | several | - | - | -
r1302: Vesicular transport | Octadecenoate (n-C18:1) [lysosome] ⇌ Octadecenoate (n-C18:1) [cytosol] | several | - | - | -
r1304: Vesicular transport | Hexadecenoate (n-C16:1) [cytosol] → Hexadecenoate (n-C16:1) [lysosome] | several | - | - | -
r1365: Vesicular transport | Alpha-Linolenic acid, C18:3, n-3 [cytosol] → Alpha-Linolenic acid, C18:3, n-3 [lysosome] | several | - | - | -
r1364: Vesicular transport | Alpha-Linolenic acid, C18:3, n-3 [lysosome] → Alpha-Linolenic acid, C18:3, n-3 [endoplasmic reticulum] | several | - | - | -
SGALSIDEtl_cho: Sgalside hs intracellular transport | Sulfatide galactocerebroside [cytosol] ⇌ Sulfatide galactocerebroside [lysosome] | several | - | - | -
SO4tl: Sulfate transport (lysosome) | Sulfate [lysosome] ⇌ Sulfate [cytosol] | several | - | - | -
SPHINGStl: Sphingosine intracellular transport | Sphingosine cytosol [cytosol] ⇌ Sphingosine cytosol [lysosome] | several | - | - | -
SPHMYLNtl_cho: Sphingomyelin intracellular transport | Sphingomyelin betaine [cytosol] ⇌ Sphingomyelin betaine [lysosome] | several | - | - | -
Rtotaltl: Fatty acid intracellular transport | Rtotal c [cytosol] ⇌ Rtotal c [lysosome] | several | - | - | -
S2L2FN2M2MASNtly: S2l2fn2m2masn transport, extracellular to lysosome | PA6 [extracellular space] → PA6 [lysosome] | several | - | - | -
S2L2N2M2MASNtly: S2l2n2m2masn transport, extracellular to lysosome | De-Fuc form of PA6 [extracellular space] → De-Fuc form of PA6 [lysosome] | several | - | - | -
THFtl: 5,6,7,8-Tetrahydrofolate transport, diffusion, lysosomal | 5,6,7,8-Tetrahydrofolate [cytosol] ⇌ 5,6,7,8-Tetrahydrofolate [lysosome] | several | - | - | -
XYLtly: Xylose efflux from lysosome | D-Xylose [lysosome] → D-Xylose [cytosol] | several | - | - | -
UDPACGALtl: Udpacgal intracellular transport | UDP-N-acetyl-D-galactosamine [cytosol] ⇌ UDP-N-acetyl-D-galactosamine [lysosome] | several | - | - | -
UDPtl: Udp intracellular transport | UDP [cytosol] ⇌ UDP [lysosome] | several | - | - | -